N(6),N(6)-dimethyl-L-lysyl(4)-[histone H3] (cpd42896) in ModelSEED biochemistry

Formed in:
- O2 + 2-Oxoglutarate + N(6),N(6),N(6)-trimethyl-L-lysyl(4)-[histone H3] <=> CO2 + Succinate + Formaldehyde + N(6),N(6)-dimethyl-L-lysyl(4)-[histone H3] (rxn54822)
- S-Adenosyl-L-methionine + N(6)-methyl-L-lysyl(4)-[histone H3] <=> S-Adenosyl-homocysteine + H+ + N(6),N(6)-dimethyl-L-lysyl(4)-[histone H3] (rxn54836)
- 2 S-Adenosyl-L-methionine + L-lysyl(4)-[histone H3] <=> 2 S-Adenosyl-homocysteine + 2 H+ + N(6),N(6)-dimethyl-L-lysyl(4)-[histone H3] (rxn55687)
Consumed in:
- O2 + 2-Oxoglutarate + N(6),N(6)-dimethyl-L-lysyl(4)-[histone H3] <=> CO2 + Succinate + Formaldehyde + N(6)-methyl-L-lysyl(4)-[histone H3] (rxn54823)
- 2 H2O + 2 Sulfur-Acceptors + N(6),N(6)-dimethyl-L-lysyl(4)-[histone H3] <=> 2 Formaldehyde + 2 Donor-H2 + L-lysyl(4)-[histone H3] (rxn54830)
- H2O + Sulfur-Acceptors + N(6),N(6)-dimethyl-L-lysyl(4)-[histone H3] <=> Formaldehyde + Donor-H2 + N(6)-methyl-L-lysyl(4)-[histone H3] (rxn54831)
- S-Adenosyl-L-methionine + N(6),N(6)-dimethyl-L-lysyl(4)-[histone H3] <=> S-Adenosyl-homocysteine + H+ + N(6),N(6),N(6)-trimethyl-L-lysyl(4)-[histone H3] (rxn54837)